MNXR134288: 17alpha-Hydroxyprogesterone acetaldehyde-lyase

Reaction: androst-4-ene-3,17-dione (MNXM730402) + acetaldehyde (MNXM75) = 17alpha-hydroxyprogesterone (MNXM730450)
Mass and charge balanced.
EC numbers: 4.1.2.30 (Transferred entry: 1.14.14.32)

The same reaction in each source database:
- ModelSEED rxn01341 (17alpha-Hydroxyprogesterone acetaldehyde-lyase; 17alpha-hydroxyprogesterone acetaldehyde-lyase; 17alpha-hydroxyprogesterone acetaldehyde-lyase (4-androstene-3,17-dione-forming); 17alpha-hydroxyprogesterone aldolase; C-17/C-20 lyase; R01841): 17alpha-Hydroxyprogesterone = Acetaldehyde + Androstenedione
